Pathway figure: NAXD-deficient HAP1 cells grown in galactose medium show perturbations in the serine biosynthesis pathway
Paper: Failure to repair damaged NAD(P)H blocks de novo serine synthesis in human cells. Adhish S. Walvekar, et al. Cell Mol Biol Lett. 2025;30(NA). PMC11715087, F3
Candidate Homo sapiens genes, from OCR of the figure and alias matching: MATN1, ATIC, IMPA1, BRAP, NT5C2, APRT, MFAP1

Caption: NAXD-deficient HAP1 cells grown in galactose medium show perturbations in the serine biosynthesis pathway. The experimental scheme is shown in the blue inset. Control and NAXDko cells were seeded in IMDM and shifted to galactose-containing medium for 72 h before metabolite extraction and analysis by ICMS and HILIC-MS methods. The metabolite levels (peak areas) were normalized to summed MS1 peak intensities and mapped manually on the indicated central metabolic pathways. The HILIC analysis was performed to determine serine and glycine levels (shown in the other inset). The nutrient sources are marked with blue font. All values are means ± SDs of three biological replicates. Statistical significance was calculated using an equal variance, unpaired Student’s t-test; nonsignificant changes (p-value > 0.05) are not annotated with a symbol. **p < 0.01, ***p < 0.001; ****p < 0.0001. 6-PG, 6-phosphogluconate; S7P, sedoheptulose 7-phosphate; PRPP, phosphoribosyl pyrophosphate; FGAR, phosphoribosyl-N-formylglycinamide; AICAR, 5-aminoimidazole-4-carboxamide ribonucleotide; AMP, adenosine monophosphate; GMP, guanosine monophosphate; IMP, inosine monophosphate; CMP, cytidine monophosphate; UMP, uridine monophosphate; UDP, uridine diphosphate; Acetyl-CoA, acetyl coenzyme A; Gal, galactose; ICMS, ion-exchange mass spectrometry; HILIC-MS, hydrophilic interaction liquid chromatography- mass spectrometry
